DYDC1 (Homo sapiens): relations recorded in Comparative Toxicogenomics Database
This database curates links between chemicals and genes. Its gene-to-gene pairs are inferred by rule, often only because both genes are linked to the same chemical, so the cited papers may not show a direct effect.

DYDC1 has its expression controlled by PPARA [PMID 19710929].
DYDC1 is affected by benzo[a]pyrene [PMID 27901495]; copper(II) sulfate [PMID 19549813]; pirinixic acid [PMID 19710929].